A KEGG ortholog group

Reactions catalysed:
- 5-Phosphooxy-L-lysine + H2O <=> L-2-Aminoadipate 6-semialdehyde + Ammonia + Orthophosphate (R10270)

Pathways:
- Lysine degradation (map00310)
- Metabolic pathways (map01100)

Functional classification:
- Enzymes > 4. Lyases > 4.2  Carbon-oxygen lyases > 4.2.3  Acting on phosphates > 4.2.3.134  5-phosphooxy-L-lysine phospho-lyase

This ortholog is 5-phosphonooxy-L-lysine phospho-lyase.
KEGG ortholog K18202
Symbol: AGXT2L2
EC: 4.2.3.134

Genes in model organisms:
- Homo sapiens (human): PHYKPL
- Mus musculus (house mouse): Phykpl
- Rattus norvegicus (rat): Phykpl
- Danio rerio (zebrafish): phykpl

References:
- Veiga-da-Cunha M et al. Molecular identification of hydroxylysine kinase and of ammoniophospholyases acting on 5-phosphohydroxy-L-lysine and phosphoethanolamine. J Biol Chem 287:7246-55 (2012) PMID:22241472
